TetR/AcrR family transcriptional regulator, repressor of the adeIJK operon
KEGG ortholog K18137
Symbol: adeN

[Pathways]
beta-Lactam resistance (map01501)

[Functional classification]
KEGG Orthology (KO) > Brite Hierarchies > Protein families: genetic information processing > Transcription factors
Transcription factors > Prokaryotic type > Helix-turn-helix > TetR/AcrR family

[Cross-references]
COG: COG1309

[References]
Rosenfeld N et al. Expression of the resistance-nodulation-cell division pump AdeIJK in Acinetobacter baumannii is regulated by AdeN, a TetR-type regulator. Antimicrob Agents Chemother 56:2504-10 (2012) doi:10.1128/AAC.06422-11
